A drug group

This drug group is Dimecrotic acid.
KEGG drug group DG02940

[Members]
  D07846  Dimecrotic acid (INN)
  D07849  Dimecrotic acid magnesium salt
